Ligand: [3H](-)CGP12177
Type: synthetic organic

Targets:
1. β1-adrenoceptor [ADRB1] (agonist, partial agonist; pKd 9.2-9.5; human; PMID 15655528, 28400472, 25324048, 24250787, 41485077, 18687809)
2. β2-adrenoceptor [ADRB2] (agonist, partial agonist; pKd 9.7-9.8; human; PMID 15655528, 12237261, 25324048)
3. β2-adrenoceptor [Adrb2] (antagonist, partial agonist; pKd 9.6; rat; PMID 28400472)
4. β2-adrenoceptor [ADRB2] (antagonist, partial agonist; pKd 9.7-9.8; human; PMID 15655528, 12237261, 28400472, 41485077, 36351797)
5. β3-adrenoceptor [ADRB3] (agonist, partial agonist; pKd 7.0; human; PMID 15655528, 20590599)
6. β3-adrenoceptor [ADRB3] (antagonist, partial agonist; pKd 6.7-7.0; human; PMID 15655528, 16129733)